# CXCR2
Organism: Homo sapiens
Identifier: P25025
Protein name: C-X-C chemokine receptor type 2

Regulation collected from pathway and interaction resources:
1. CXCL8 (Interleukin-8) activates CXCR2 [CellCall, CellChatDB, CellPhoneDB, CellTalkDB, DIP, DLRP, Fantom5, Guide2Pharma, HINT, HPMR, HPRD, ICELLNET, InnateDB, IntAct, KEGG, KEGG-MEDICUS, Kirouac2010, Lit-BM-17, Ramilowski2015, SIGNOR, STRING, Wang, connectomeDB2020, iTALK, scConnect; PMID 1379593, 10188995, 11511101, 15282370, 15946947, 8626516, 8702798, 8940121, 9464567, 10206993, 10216072, 22904195, 7559482, 8550564, 9195914, 9553055, 9725262, 12628493, 19190236, 23597562, 32610344, 7592830, 8245475, 8662882, 9126332, 9485196, 1891716, 10699158, 11350788]
2. CXCL1 (Growth-regulated alpha protein) activates CXCR2 [CellCall, CellChatDB, CellPhoneDB, CellTalkDB, DIP, DLRP, Fantom5, Guide2Pharma, HINT, HPRD, ICELLNET, InnateDB, KEGG, Kirouac2010, Ramilowski2015, SIGNOR, SPIKE, STRING, Wang, connectomeDB2020, iTALK, scConnect; PMID 10188995, 12964882, 129648828702798, 1379593, 8550564, 8702798, 8940121, 9260277, 28389721, 10216072, 9195914, 12549928, 12628493, 7592830, 8662882, 9126332, 22633458, 24218476, 10699158, 38309677, 16189514]
3. CXCL2 (C-X-C motif chemokine 2) activates CXCR2 [CellCall, CellChatDB, CellPhoneDB, CellTalkDB, DIP, DLRP, Fantom5, Guide2Pharma, HINT, HPMR, HPRD, ICELLNET, Kirouac2010, Ramilowski2015, SIGNOR, SPIKE, Wang, connectomeDB2020, iTALK, scConnect; PMID 10188995, 12964882, 129648828702798, 1379593, 8550564, 8702798, 8940121, 9260277, 22633458, 10699158, 38309677, 16189514]
4. CXCL3 (C-X-C motif chemokine 3) activates CXCR2 [CellCall, CellChatDB, CellPhoneDB, CellTalkDB, DIP, DLRP, Fantom5, Guide2Pharma, HPRD, ICELLNET, Kirouac2010, Ramilowski2015, SIGNOR, SPIKE, STRING, Wang, connectomeDB2020, iTALK, scConnect; PMID 10188995, 12964882, 129648828702798, 1379593, 8550564, 8702798, 8940121, 9260277, 22633458, 10699158, 38309677, 16189514]
5. CXCL5 (C-X-C motif chemokine 5) activates CXCR2 [CellCall, CellChatDB, CellPhoneDB, CellTalkDB, DIP, DLRP, Fantom5, Guide2Pharma, HINT, HPRD, ICELLNET, InnateDB, Kirouac2010, Ramilowski2015, SIGNOR, SPIKE, STRING, Wang, connectomeDB2020, iTALK, scConnect; PMID 10593335, 12964882, 8702798, 9692902, 9485196, 22633458, 10699158, 38339310, 16189514]
6. PPBP (Platelet basic protein) activates CXCR2 [CellCall, CellChatDB, CellPhoneDB, CellTalkDB, DIP, DLRP, Fantom5, Guide2Pharma, HINT, HPRD, ICELLNET, InnateDB, KEGG, Kirouac2010, Ramilowski2015, SPIKE, STRING, Wang, connectomeDB2020, iTALK, scConnect; PMID 1427896, 8195702, 8702798, 8550564, 9126332, 22633458, 24335961, 10699158, 16189514]
7. CXCL6 (C-X-C motif chemokine 6) activates CXCR2 [CellCall, CellChatDB, CellPhoneDB, CellTalkDB, DLRP, Fantom5, Guide2Pharma, HINT, HPMR, HPRD, ICELLNET, InnateDB, KEGG, Ramilowski2015, SPIKE, STRING, Wang, connectomeDB2020, iTALK, scConnect; PMID 10593335, 12964882, 8702798, 9692902, 9485196, 22633458, 16189514]
8. MIF (Macrophage migration inhibitory factor) activates CXCR2 [CellTalkDB, ICELLNET, SIGNOR, connectomeDB2020; PMID 18852457, 17435771]
9. VASP (Vasodilator-stimulated phosphoprotein) acts on CXCR2 [CellTalkDB, Cellinker, Fantom5, InnateDB, Ramilowski2015, connectomeDB2020, iTALK, talklr; PMID 19435808, 21876773]
10. CD74 (HLA class II histocompatibility antigen gamma chain) acts on CXCR2 [Cellinker; PMID 29637711]
11. GNAI2 (Guanine nucleotide-binding protein G(i) subunit alpha-2) acts on CXCR2 [CellTalkDB, Cellinker, Fantom5, HPRD, Ramilowski2015, connectomeDB2020, iTALK; PMID 8662698]
12. GRK2 (G protein-coupled receptor kinase 2) inhibits (majority of sources) or activates CXCR2 [SIGNOR, Wang; PMID 22634615]
13. GRK6 (G protein-coupled receptor kinase 6) inhibits (majority of sources) or activates CXCR2 [SIGNOR, Wang; PMID 28529637]
14. PPP2CA (Serine/threonine-protein phosphatase 2A catalytic subunit alpha isoform) activates CXCR2 [HPRD, InnateDB, Wang; PMID 11278485]
15. PPP2R1A (Serine/threonine-protein phosphatase 2A 65 kDa regulatory subunit A alpha isoform) activates CXCR2 [InnateDB, Wang; PMID 11278485]
16. Signalling regulators without a cited paper, each activates CXCR2: AZI2, MED1, NAA25, NAPSA, NCKAP1, OSGEPL1, PEBP1, TCIM, TCN1, TCN2, TUBGCP2 [KEGG]; CCL1, CCL2, CCL3, CCL4 [KEGG-MEDICUS, Wang]; CCL11, CCL13, CCL14, CCL15, CCL16, CCL17, CCL18, CCL19, CCL20, CCL21, CCL22, CCL23, CCL24, CCL25, CCL26, CCL27, CCL28, CCL3L1, CCL4L1, CCL5, CCL7, CCL8, CX3CL1, CXCL10, CXCL11, CXCL12, CXCL13, CXCL14, CXCL16, CXCL9, GRK1, GRK3, GRK4, GRK5, GRK7, PF4, PF4V1, PPARG, XCL1, XCL2 [Wang]
17. NFKB1 complex induces transcription of CXCR2 [ExTRI, TRRUST; PMID 17533374, 18555777, 19156404]
18. NFKB1+NFKB2 complex induces transcription of CXCR2 [ExTRI, TRRUST; PMID 17533374, 18555777, 19156404]
19. NFKB1+REL complex induces transcription of CXCR2 [ExTRI, TRRUST; PMID 17533374, 18555777, 19156404]
20. NFKB1+RELA complex induces transcription of CXCR2 [ExTRI, TRRUST; PMID 17533374, 18555777, 19156404]
21. NFKB1+RELB complex induces transcription of CXCR2 [ExTRI, TRRUST; PMID 17533374, 18555777, 19156404]
22. NFKB2 complex induces transcription of CXCR2 [ExTRI, TRRUST; PMID 17533374, 18555777, 19156404]
23. NFKB2+REL complex induces transcription of CXCR2 [ExTRI, TRRUST; PMID 17533374, 18555777, 19156404]
24. NFKB2+RELA complex induces transcription of CXCR2 [ExTRI, TRRUST; PMID 17533374, 18555777, 19156404]
25. NFKB2+RELB complex induces transcription of CXCR2 [ExTRI, TRRUST; PMID 17533374, 18555777, 19156404]
26. REL complex induces transcription of CXCR2 [ExTRI, TRRUST; PMID 17533374, 18555777, 19156404]
27. RELA complex induces transcription of CXCR2 [ExTRI, TRRUST; PMID 17533374, 18555777, 19156404]
28. RELA+RELB complex induces transcription of CXCR2 [ExTRI, TRRUST; PMID 17533374, 18555777, 19156404]
29. RELB complex induces transcription of CXCR2 [ExTRI, TRRUST; PMID 17533374, 18555777, 19156404]
30. REL+RELA complex induces transcription of CXCR2 [ExTRI, TRRUST; PMID 17533374, 18555777, 19156404]
31. REL+RELB complex induces transcription of CXCR2 [ExTRI, TRRUST; PMID 17533374, 18555777, 19156404]
32. NFKB1 (Nuclear factor NF-kappa-B p105 subunit) induces transcription of CXCR2 [TRRUST, DoRothEA confidence D; PMID 18555777, 19156404]
33. RELA (Transcription factor p65) induces transcription of CXCR2 [TRRUST, DoRothEA confidence D; PMID 18555777, 19156404]
34. STAT3 (Signal transducer and activator of transcription 3) induces transcription of CXCR2 [ExTRI, GEREDB, NTNU.Curated; PMID 20185584, 23024284]
35. CEBPA (CCAAT/enhancer-binding protein alpha) induces transcription of CXCR2 [PAZAR, TRRUST, DoRothEA confidence A; PMID 18555777]
36. HIF1A (Hypoxia-inducible factor 1-alpha) induces transcription of CXCR2 [ExTRI, GEREDB, Pavlidis2021; PMID 17533374]
37. PPARG (Peroxisome proliferator-activated receptor gamma) induces transcription of CXCR2 [ExTRI, GEREDB, NTNU.Curated, SIGNOR; PMID 18292390]
38. USF2 (Upstream stimulatory factor 2) induces transcription of CXCR2 [TRRUST, DoRothEA confidence D; PMID 10229837]
39. Transcription factors without a cited paper, each regulates transcription of CXCR2: SPI1 [ARACNe-GTEx, PAZAR, RegNetwork, TRED, DoRothEA confidence A]
40. hsa-miR-22-3p targets the mRNA of CXCR2 [miRTarBase; PMID 26364720]
41. Small molecules without a cited paper, each acts on CXCR2: 4033 [CancerDrugsDB]
42. Binding partners, no direction known: ARRB1 [HPRD, SPIKE, Wang; PMID 11170396, 16189514]; CXCR1 [HPRD, InnateDB; PMID 15946947]; CXCR2 [HINT, HPRD, InnateDB; PMID 12888558, 15946947]; GNA15 [HPRD, SPIKE; PMID 9843397, 16189514]; GPRASP1 [HPRD, InnateDB; PMID 15452121]; IQGAP1 [InnateDB, IntAct; PMID 21876773]; LASP1 [HINT, InnateDB; PMID 20419088, 21876773]; ST13 [HPRD, InnateDB, Lit-BM-17; PMID 11751889]

Intercellular roles and location: adhesion, cell adhesion, cell surface, extracellular, intracellular, plasma membrane, plasma membrane transmembrane, receptor, transmembrane
SIGNOR pathways: Chemokines PDAC; iCAF signaling in PDAC